Possible Homo sapiens genes, matched automatically to the figure's text: TLR2, TLR7, TLR8, TLR4, MYD88, TLR9, TLR3, TBK1

Caption: TLR and RLR signaling pathways present in airway epithelial cells in response to viral infections. Viral structural proteins can be detected by TLR2 and TLR4 expressed on the cell surface. Within the endosomes are nucleic acid sensors such as TLR3, 7, 8, and 9. TLR signaling and PAMP recognition can be mediated through MyD88, resulting in AP-1 and NF-κB activation and their translocation into the nucleus to induce the expression of pro-inflammatory mediators. The activation of TLRs can also lead to signaling through TRIF, resulting in the activation of IRFs, which are important in the induction of type I interferon responses. Cytosolic nucleic acid can also be sensed through RLRs such as RIG-I and MDA5, which signal through converging pathways with TLR. Figure adapted from “TLR signaling pathway” and created in BioRender.com
Paper: Airway Epithelial-Derived Immune Mediators in COVID-19. Tony J. F. Guo, et al. Viruses. 2023 Aug;15(8). PMC10458661, F2
Pathway figure: TLR and RLR signaling pathways present in airway epithelial cells in response to viral infections
